MNXR171318: reaction in the MetaNetX namespace

Reaction: (2E)-geranyl diphosphate (MNXM100) + L-tryptophyl-[protein] (MNXM1091063) = (2S,3R)-3-geranyl-2,3-dihydro-2,N(alpha)-cyclo-L-tryptophyl-[protein] (MNXM1091064) + diphosphate (MNXM11)
Not balanced or not checked.
Compounds:
- (2E)-geranyl diphosphate (MNXM100; chebi:58057), C10H17O7P2, charge -3, SMILES CC(C)=CCC/C(C)=C/COP(=O)([O-])OP(=O)([O-])[O-]
- L-tryptophyl-[protein] (MNXM1091063; rheaG:15365)
- (2S,3R)-3-geranyl-2,3-dihydro-2,N(alpha)-cyclo-L-tryptophyl-[protein] (MNXM1091064; rheaG:15366)
- diphosphate (MNXM11; chebi:33019), HO7P2, charge -3, SMILES [H]OP(=O)([O-])OP(=O)([O-])[O-]

The same reaction in each source database:
- Rhea 59492: L-tryptophyl-[protein] + (2E)-geranyl diphosphate = (2S,3R)-3-geranyl-2,3-dihydro-2,N(alpha)-cyclo-L-tryptophyl-[protein] + diphosphate
